Reaction: acetyl-CoA:2-arylethylamine N-acetyltransferase
KEGG reaction R03760

Equation:
Acetyl-CoA + 2-Arylethylamine <=> CoA + N-Acetyl-2-arylethylamine

Compounds:
  CoA (C00010, C21H36N7O16P3S)
  Acetyl-CoA (C00024, C23H38N7O17P3S)
  2-Arylethylamine (C15534, C2H6NR)
  N-Acetyl-2-arylethylamine (C15535, C4H8NOR)

Substrate-product pairs:
  CoA / Acetyl-CoA (RC00004)
  2-Arylethylamine / N-Acetyl-2-arylethylamine (RC00096)

Enzymes:
  aralkylamine N-acetyltransferase (EC 2.3.1.87)

Comment:
  general reaction (see R02911)

Cross-references:
  RHEA: 20500
